kank2 (ZFIN:ZDB-GENE-040724-121)
Organism: Danio rerio
Type: Gene Ontology causal activity model

Annotated activities:
- kank2 acts causally upstream of or within podocyte development [mutant phenotype: PMID 25961457]
- kank2 acts causally upstream of or within glomerular basement membrane development [mutant phenotype: PMID 25961457]